CD2BP2-DT (Homo sapiens): relations recorded in Comparative Toxicogenomics Database

CD2BP2-DT is affected by acrylamide [PMID 32763439].